L-tryptophan:FADH2 oxidoreductase (5-halogenating)
KEGG reaction R12031

[Equation]
L-Tryptophan + FADH2 + Cl- + Oxygen + H+ <=> 5-Chloro-L-tryptophan + FAD + 2 H2O

[Compounds]
  H2O (C00001, H2O)
  Oxygen (C00007, O2)
  FAD (C00016, C27H33N9O15P2)
  L-Tryptophan (C00078, C11H12N2O2)
  H+ (C00080, H)
  Cl- (C00698, Cl)
  FADH2 (C01352, C27H35N9O15P2)
  5-Chloro-L-tryptophan (C21865, C11H11ClN2O2)

[Substrate-product pairs]
  L-Tryptophan / 5-Chloro-L-tryptophan (RC01637)

[Enzymes]
  tryptophan 5-halogenase (EC 1.14.19.58)

[Cross-references]
  RHEA: 55899
